MNXR154665: Aminopeptidase Gly Glu

Reaction: L glycinylglutamate (MNXM1093068) + H2O (WATER) = glycine (MNXM29) + L-glutamate (MNXM741173)
Not balanced or not checked.
Compounds:
- L glycinylglutamate (MNXM1093068; biggM:glyglu)
- H2O (WATER; mnx:WATER), H2O, charge 0, SMILES [H]O[H]
- glycine (MNXM29; chebi:57305), C2H5NO2, charge 0, SMILES [NH3+]CC(=O)[O-]
- L-glutamate (MNXM741173; chebi:29985), C5H8NO4, charge -1, SMILES [NH3+][C@@H](CCC(=O)[O-])C(=O)[O-]

The same reaction in each source database:
- BiGG AMPTASEGGLU (Aminopeptidase Gly Glu): L-Glutamate + Glycine = H2O H2O + L glycinylglutamate
